Organism: Shigella sonnei (strain Ss046)

Regulator: HTH-type transcriptional repressor PurR, gene purR (SSON_1498), UniProt Q3Z213
  Function: Is the main repressor of the genes involved in the de novo synthesis of purine nucleotides, regulating purB, purC, purEK, purF, purHD, purL, purMN and guaBA expression. PurR is allosterically activated to bind its cognate DNA by binding the purine corepressors, hypoxanthine or guanine, thereby effecting transcription repression.

Pathway: purine nucleotide biosynthesis (purine metabolism) in Shigella sonnei (strain Ss046).
